# toluene monooxygenase electron transfer component
KEGG ortholog K15765
Symbol: tmoF, tbuC, touF
EC: 1.18.1.3

Reactions catalysed:
  Benzyl alcohol + 2 Oxidized ferredoxin + H2O <=> Toluene + Oxygen + 2 Reduced ferredoxin + 2 H+ (R02550)
  Toluene + Oxygen + NADPH + H+ <=> 3-Cresol + NADP+ + H2O (R03562)
  Toluene + NADH + H+ + Oxygen <=> 4-Cresol + NAD+ + H2O (R05666)
  Methanesulfonic acid + NADH + H+ + Oxygen <=> Formaldehyde + NAD+ + Sulfite + H2O (R09513)

Pathways:
  Toluene degradation (map00623)
  Sulfur metabolism (map00920)
  Metabolic pathways (map01100)
  Microbial metabolism in diverse environments (map01120)
  Degradation of aromatic compounds (map01220)

Modules:
  Toluene degradation, toluene => benzoate (M00538)

Functional classification:
  Enzymes > 1. Oxidoreductases > 1.18  Acting on iron-sulfur proteins as donors > 1.18.1  With NAD+ or NADP+ as acceptor > 1.18.1.3  ferredoxin---NAD+ reductase

References:
  Yen KM et al. Cloning and characterization of a Pseudomonas mendocina KR1 gene cluster encoding toluene-4-monooxygenase. J Bacteriol 173:5315-27 (1991) PMID:1885512
  Yen KM and Karl MR. Identification of a new gene, tmoF, in the Pseudomonas mendocina KR1 gene cluster encoding toluene-4-monooxygenase. J Bacteriol 174:7253-61 (1992) PMID:1429451
